Implication of Central B2 Adrenergic Receptor for the Development of Novel Drugs Against Alzheimer's Disease
Implication of Central β2 Adrenergic Receptor for the Development of Novel Drugs Against Alzheimer's Disease. Alice Wang, et al. Arch Pharm (Weinheim). 2025 Apr 01;358(4). PMC11962245, F1

The β‐adrenergic receptor (βARs)‐mediated signaling pathway in cardiomyocytes [8]

Text mining of the figure suggests these Homo sapiens genes: ADRB3, EEF1B2P2, BHLHE22, AR, NEUROD1, TUBB4B, ADRB2, B3GNT2, ADRB1, GNAS, GNAL, GNAO1, GNAI1, GNAI2, GNAI3, GNAT1, GNAT2, GNAT3, GNAZ, ADCY1, ADCY2, ADCY3, ADCY4, ADCY5, ADCY6, ADCY7, ADCY8, ADCY9, ADCY10, PIK3CA, PIK3CB, PIK3CD, PIK3CG, PIK3R3, PIK3R4, PIK3R5, PIK3R6, PIK3R1, PIK3R2, NOS3, ENO4, AKT1, AKT2, AKT3, PRKAR1A, PRKAR1B, PRKAR2A, PRKAR2B, PRKACA, PRKACB, PRKACG, CAMP
